Reaction: 2-Descarboxy-betanidin (MNXM14235) + H2O (WATER) = H(+) (MNXM1) + betalamic acid (MNXM732452) + leukoaminochrome (MNXM741777)
Mass and charge balanced.
Compounds:
- 2-Descarboxy-betanidin (MNXM14235; chebi:81320), C17H17N2O6, charge 1, SMILES O=C(O)C1=C/C(=C/C=[N+]2\CCC3=C2C=C(O)C(O)=C3)C[C@@H](C(=O)O)N1
- H2O (WATER; mnx:WATER), H2O, charge 0, SMILES [H]O[H]
- H(+) (MNXM1; mnx:PROTON), H, charge 1, SMILES [H+]
- betalamic acid (MNXM732452; chebi:27483), C9H9NO5, charge 0, SMILES O=C/C=C1/C=C(C(=O)O)N[C@H](C(=O)O)C1
- leukoaminochrome (MNXM741777; chebi:74683), C8H9NO2, charge 0, SMILES OC1=CC2=C(C=C1O)NCC2

The same reaction in each source database:
- KEGG: 2-Descarboxy-cyclo-dopa + Betalamic acid <=> 2-Descarboxy-betanidin + H2O
- ModelSEED: H+ + Betalamic acid + 5,6-Indolinediol = H2O + 2-Descarboxy-betanidin

Names: R08834

Source identifiers: KEGG R08834, ModelSEED rxn15813
MetaNetX MNXR112328
